Candidate Homo sapiens genes, from OCR of the figure and alias matching: LTBR, EGF, CD40, EGFR, TRAF2, TRAF6, TRAF3, TRAF5, RELA, RELB
Candidate Mus musculus genes, from OCR of the figure and alias matching: Ltbr, Egf, Cd40, Egfr, Traf2, Traf6, Traf3, Traf5, Rela, Relb

Caption: Schematic diagram of the NF-κB signaling pathway and anti-multiple myeloma (MM) drug targets. First-line anti-MM drugs (highlighted in orange) passively target the canonical and/or non-canonical pathways to shut down NF-κB signaling. For example, bortezomib inhibits the 26S proteasome to hinder the processing of p105 and p100 proteins, to prevent gene transcription activation in canonical and non-canonical NF-κB signaling pathways, respectively; dexamethasone induces IκB protein synthesis to inhibit p105 processing; lenalidomide reduces RelA binding to open chromatin; cyclophosphamide is a DNA alkylating agent that disrupts DNA replication and genome stability. Ligands, adaptor proteins and transcriptional complexes involved in canonical NF-κB signaling are depicted in dark blue, whereas those involved in non-canonical NF-κB signaling are depicted in light blue; kinases are depicted in green; inhibitors are depicted in red. P and Ub indicate the post-translational modifications of phosphorylation and ubiquitination, respectively. Arrows with triangle heads indicate activation, whereas arrows with rhomboid heads indicate inactivation/inhibition; direct interactions are indicated by solid lines, whereas indirect interactions are indicated by dash lines.
Paper: Targeting NF-κB Signaling for Multiple Myeloma. Ada Hang-Heng Wong, et al. Cancers (Basel). 2020 Aug;12(8):2203. PMC7463546, F1
Pathway figure: NFKB signaling pathway and anti-multiple myeloma (MM) drug targets
